Relations of Homo sapiens EFCAB13 in Comparative Toxicogenomics Database, through Pathway Commons
Gene-to-gene relations here were derived automatically, often by joining two papers through a shared chemical. They need not mean that one gene acts on the other.

EFCAB13 has its state changed by ABCC1 [PMID 12018890, 23052202, 26598702]; AQP9 [PMID 15336539, 16968895, 19100828, 23563754, 25953102, 26598702]; CSF3 [PMID 22940758, 26598702]; SLC2A1 [PMID 17064664, 26598702].
EFCAB13 is affected by Arsenic Trioxide [PMID 26598702]; aflatoxin B1 [PMID 27153756]; benzo[a]pyrene [PMID 27901495]; cadmium atom [PMID 35301059]; triclosan [PMID 30510588]; valproic acid [PMID 29154799].